MNXR182704: 4.2.3.16-RXN

Reaction: diphosphate + (4S)-limonene = (2E)-geranyl phosphate
Not balanced or not checked.
Compounds:
- diphosphate (MNXM11; chebi:33019), HO7P2, charge -3, SMILES [H]OP(=O)([O-])OP(=O)([O-])[O-]
- (4S)-limonene (MNXM1372148; chebi:15383), C10H16, charge 0, SMILES C=C(C)[C@@H]1CC=C(C)CC1
- (2E)-geranyl phosphate (MNXM731876; chebi:88107), C10H17O4P, charge -2, SMILES CC(C)=CCC/C(C)=C/COP(=O)([O-])[O-]
EC numbers: 4.2.3.16 ((4S)-limonene synthase)

The same reaction in each source database:
- ModelSEED rxn39093 (4.2.3.16-RXN; reac_120): (E)-geranyl phosphate = PPi + Limonene
